myo6b (ZFIN:ZDB-GENE-030318-3)
Organism: Danio rerio
Type: Gene Ontology causal activity model

Annotated activities:
- myo6b acts causally upstream of or within glial cell development [mutant phenotype: PMID 30924555]
- myo6b acts causally upstream of or within retina development in camera-type eye [mutant phenotype: PMID 30924555]
- myo6b acts causally upstream of or within detection of mechanical stimulus involved in sensory perception [mutant phenotype: PMID 15282151]
- myo6b acts causally upstream of or within inner ear auditory receptor cell differentiation [mutant phenotype: PMID 15282151]